Reaction: S-Adenosyl-L-methionine + Uridine(2552) in 23S rRNA <-> S-Adenosyl-L-homocysteine + 2'-O-Methyluridine(2552) in 23S rRNA (SABIO-RK)

Escherichia coli: 23S rRNA (uridine2552-2'-O)-methyltransferase (EC 2.1.1.166).
  - S-Adenosyl-L-methionine + Uridine(2552) in 23S rRNA => 2'-O-Methyluridine(2552) in 23S rRNA + S-Adenosyl-L-homocysteine; rate law Michaelis-Menten; recombinant; pH 7.5, 37 °C; Km(Uridine(2552) in 23S rRNA) 8e-07 ± 1e-07 M, concentration(unknown compound) 2e-08 M, concentration(Uridine(2552) in 23S rRNA) 0 to 5e-06 M, concentration(S-Adenosyl-L-methionine) 5e-05 M, kcat 0.001067 s^-1
Escherichia coli: 23S rRNA (uridine2552-2'-O)-methyltransferase (EC 2.1.1.166), rlmE (P0C0R7). Source: Active site in RrmJ, a heat shock-induced methyltransferase (PMID 12181314).
  - S-Adenosyl-L-methionine + Uridine(2552) in 23S rRNA => S-Adenosyl-L-homocysteine + 2'-O-Methyluridine(2552) in 23S rRNA; rate law Michaelis-Menten; recombinant; pH 7.5, 37 °C; Km(S-Adenosyl-L-methionine) 3.7e-06 ± 3e-07 M, concentration(unknown compound) 2e-08 M, concentration(Uridine(2552) in 23S rRNA) 5e-06 M, concentration(S-Adenosyl-L-methionine) 0 to 5e-05 M, kcat 0.001067 s^-1
  - Uridine(2552) in 23S rRNA + S-Adenosyl-L-methionine => 2'-O-Methyluridine(2552) in 23S rRNA + S-Adenosyl-L-homocysteine
  - S-Adenosyl-L-methionine + Uridine(2552) in 23S rRNA => 2'-O-Methyluridine(2552) in 23S rRNA + S-Adenosyl-L-homocysteine
  - S-Adenosyl-L-methionine + Uridine(2552) in 23S rRNA => S-Adenosyl-L-homocysteine + 2'-O-Methyluridine(2552) in 23S rRNA